# S,S-dimethyl-beta-propiothetin:tetrahydrofolate S-methyltransferase
KEGG reaction R10333

Equation:
S,S-Dimethyl-beta-propiothetin + Tetrahydrofolate <=> 3-(Methylthio)propanoate + 5-Methyltetrahydrofolate

Compounds:
  Tetrahydrofolate (C00101, C19H23N7O6)
  5-Methyltetrahydrofolate (C00440, C20H25N7O6)
  S,S-Dimethyl-beta-propiothetin (C04022, C5H10O2S)
  3-(Methylthio)propanoate (C08276, C4H8O2S)

Substrate-product pairs:
  Tetrahydrofolate / 5-Methyltetrahydrofolate (RC00113)
  S,S-Dimethyl-beta-propiothetin / 3-(Methylthio)propanoate (RC00347)

Pathways:
  Sulfur metabolism (map00920)
  Metabolic pathways (map01100)
  Microbial metabolism in diverse environments (map01120)

Modules:
  Dimethylsulfoniopropionate (DMSP) degradation, demethylation pathway, DMSP => methanethiol (M00990)

Enzymes:
  dimethylsulfoniopropionate demethylase (EC 2.1.1.269)

Orthologs:
  dimethylsulfoniopropionate demethylase (dmdA, K17486)

Cross-references:
  RHEA: 35470
